Cell division control protein 2 homolog (gene CDC2, UniProt P48734, BMDBP00168)

Organism: Bos taurus
Type: enzyme
EC: 2.7.11.22, 2.7.11.23
General function: Involved in ATP binding
Specific function: Plays a key role in the control of the eukaryotic cell cycle. It is required in higher cells for entry into S-phase and mitosis. p34 is a component of the kinase complex that phosphorylates the repetitive C-terminus of RNA polymerase II

Associated metabolites
ADP; Phosphate